Germacra-1(10),4,11(13)-trien-12-al (cpd20925) in ModelSEED biochemistry

formula C15H22O, charge 0, mass 218.0; SMILES C=C(C=O)[C@H]1C/C=C(\C)CC/C=C(\C)CC1; InChIKey AXUADEXBLHHYAJ-KGSGWQTPSA-N

Synonyms: 2-[(1R,3E,7E)-4,8-dimethylcyclodeca-3,7-dien-1-yl]acrylaldehyde; 2-[(1R,3E,7E)-4,8-dimethylcyclodeca-3,7-dien-1-yl]prop-2-enal

KEGG C19677; MetaCyc CPD-9412; ChEBI 62091

Formed in:
- NADP + Germacra-1(10),4,11(13)-trien-12-ol <=> NADPH + H+ + Germacra-1(10),4,11(13)-trien-12-al (rxn16388, EC 1.1.1.314)
- O2 + Germacra-1(10),4,11(13)-trien-12-ol + Reduced flavin <=> 2 H2O + H+ + Flavin + Germacra-1(10),4,11(13)-trien-12-al (rxn46228)
- O2 + Germacra-1(10),4,11(13)-trien-12-ol + reduced [NADPH--hemoprotein reductase] <=> 2 H2O + H+ + Germacra-1(10),4,11(13)-trien-12-al + oxidized [NADPH--hemoprotein reductase] (rxn55026)
Consumed in:
- H2O + NADP + Germacra-1(10),4,11(13)-trien-12-al => NADPH + 2 H+ + Germacrene A acid (rxn16389, EC 1.1.1.314)
- O2 + Germacra-1(10),4,11(13)-trien-12-al + Reduced flavin <=> H2O + 2 H+ + Flavin + Germacrene A acid (rxn43420)
- O2 + Germacra-1(10),4,11(13)-trien-12-al + reduced [NADPH--hemoprotein reductase] <=> H2O + 2 H+ + Germacrene A acid + oxidized [NADPH--hemoprotein reductase] (rxn55027)